Regulon: FruR regulon
Organism: Lactobacillus helveticus DPC 4571
Source: RegPrecise 3
Regulator type: Transcription factor
Regulation mode: repressor
Size: 3 genes in 1 operons
Method: comparative genomics reconstruction; positions are relative to the first gene's start codon
Biological process: Fructose utilization
Effector: Fructose-6-phosphate
Regulator family: DeoR
Regulator locus tag: lhv_1846
Regulog: FruR - Lactobacillaceae

Regulated operons:
Operon fruR-fruB-fruA
  Sites: TGAATAAATATGATTGATTT at -13 (score 5.8); TGATTGATTTTGAAAGAGAA at -3 (score 5.2)
  fruR (lhv_1846): Fructose utilization transcriptional regulator FruR, DeoR family
  fruB (lhv_1845): 1-phosphofructokinase (EC 2.7.1.56)
  fruA (lhv_1844): Fructose-specific PTS, EIIABC component (EC 2.7.1.69)
